# S15 regulon

Organism: Streptococcus gallolyticus UCN34
Source: RegPrecise 3
Regulator type: RNA regulatory element
Size: 1 genes in 1 operons
Method: comparative genomics reconstruction; positions are relative to the first gene's start codon

Regulated operons:
- rpsO. Element: TTGGTTGTAGGAGAC... at -63 (score 25). Genes: rpsO (GALLO_0219): SSU ribosomal protein S15p (S13e).

Biological process: Ribosome biogenesis
Regulator family: RF00114
Regulog: S15 - Streptococcaceae
